# MAP3K11
Type: protein
Organism: Homo sapiens
Identifier: Q16584
Protein name: Mitogen-activated protein kinase kinase kinase 11

Targets:
MAP3K11 up-regulates MAPK8 (indirect). PMID 9003778
MAP3K11 up-regulates MAPK9 (indirect). PMID 9733513
MAP3K11 up-regulates the activity of GOLGA3 by phosphorylation. PMID 14734651
MAP3K11 up-regulates the activity of MAP2K1 by phosphorylation. PMID 12738796
MAP3K11 up-regulates the activity of MAP2K3 by phosphorylation. PMID 9003778
MAP3K11 up-regulates MAP2K4 by phosphorylation at Thr261, Ser257. PMID 10727406, PMID 15328343
MAP3K11 up-regulates the activity of MAP2K4 by phosphorylation at Ser257. PMID 9003778
MAP3K11 up-regulates MAP3K11 by phosphorylation at Ser281, Thr277. PMID 11053428
MAP3K11 up-regulates the activity of PAK1 by phosphorylation at Ser204, Ser133. PMID 30664689
MAP3K11 up-regulates PIN1 by phosphorylation at Ser138. PMID 25519816